Transcription factor: SMAD6 (SMAD family member 6)
Organism: Homo sapiens
Source: CollecTRI
Content: signed transcription factor to target gene interactions collected from curated and text-mined resources

Repressed targets (12):
- ANKRD1 (ankyrin repeat domain 1): TFactS; PMID 11139470
- CDK6 (cyclin dependent kinase 6): TFactS; PMID 15254224
- CDKN1A (cyclin dependent kinase inhibitor 1A): GEREDB; PMID 12464389
- COL10A1 (collagen type X alpha 1 chain): GEREDB; PMID 12919880
- ESX1 (ESX homeobox 1): GEREDB; PMID 16687405
- PCK2 (phosphoenolpyruvate carboxykinase 2, mitochondrial): GEREDB; PMID 16249187
- PROC (protein C, inactivator of coagulation factors Va and VIIIa): GEREDB; PMID 12407115
- PROM1 (prominin 1): GEREDB; PMID 20196115
- RB1 (RB transcriptional corepressor 1): GEREDB; PMID 12464389
- TAGLN (transgelin): ExTRI, NTNU curated; PMID 14654367
- TNFRSF11B (TNF receptor superfamily member 11b): GEREDB; PMID 16405960
- WDR5 (WD repeat domain 5): GEREDB; PMID 10748100, 11737269, 15498344

Targets with no sign in the literature, counted as activated by default (13):
- FGFR1 (fibroblast growth factor receptor 1): ExTRI; PMID 22072987
- SERPINE1 (serpin family E member 1): ExTRI, NTNU curated; PMID 15716278
- FOXD1 (forkhead box D1): GEREDB; PMID 15716278
- KLF1 (KLF transcription factor 1): ExTRI; PMID 22705548
- KRT27 (keratin 27): ExTRI; PMID 22072987
- SMAD1 (SMAD family member 1): ExTRI; PMID 10692396
- KRAS (KRas proto-oncogene, GTPase): ExTRI; PMID 22072987
- SMAD6 (SMAD family member 6): ExTRI; PMID 10692396, 20016939
- ME3 (malic enzyme 3): ExTRI; PMID 22072987
- PPARG (peroxisome proliferator activated receptor gamma): ExTRI, NTNU curated; PMID 23071089
- COL1A2 (collagen type I alpha 2 chain): ExTRI; PMID 15498344
- DLX3 (distal-less homeobox 3): ExTRI; PMID 16687405
- TBX6 (T-box transcription factor 6): GEREDB; PMID 19561075
